Possible Homo sapiens genes, matched automatically to the figure's text: PRNP, C4BPA, PRDX2, ABCB6, CARD14, ADAM10, ABO

Caption: Binding of toxic oligomers to shed PrP and PrPC. (A) The toxic amyloid β (AβO) and PrP (PrPSc) oligomers are bound by the shed PrP N-terminal region and are neutralized, whereas (B) the binding of toxic oligomers to the N-terminal region of PrPC on the neuronal cell membrane evokes a toxic signaling pathway (thunderbolt). PrP indicates prion protein.
Paper: Prion Proteins Without the Glycophosphatidylinositol Anchor: Potential Biomarkers in Neurodegenerative Diseases. Valerija Kovač, et al. Biomark Insights. 2018;13:1177271918756648. PMC5808966, F2
Pathway figure: Binding of toxic oligomers to shed PrP and PrPC
